Organism: Homo sapiens

Regulation collected from pathway and interaction resources:
- FOXP3 (Forkhead box protein P3) regulates transcription of [this gene product] [HTRIdb; PMID 20554955]
- Binding partners, no direction known: ASCC2 [HPRD, SPIKE; PMID 16169070]; CALCOCO1 [HPRD, SPIKE; PMID 16169070, 16713569]; CCT5 [HPRD, SPIKE; PMID 16169070]; CDKN2D [HPRD, SPIKE; PMID 16189514]; DHX29 [HPRD, SPIKE; PMID 16169070]; FBL [HPRD, SPIKE; PMID 16169070]; GPS1 [HPRD, SPIKE; PMID 16169070]; GTF3C1 [HPRD, SPIKE; PMID 16169070]; NIPSNAP1 [HPRD, SPIKE; PMID 16169070]; OPTN [HINT, HPRD, IntAct, Lit-BM-17, SPIKE; PMID 22854040, 16189514]; RAB1A [HPRD, SPIKE; PMID 16169070]; SLC1A5 [HPRD, SPIKE; PMID 16169070]; TAX1BP1 [HPRD, SPIKE; PMID 16169070]

Intercellular roles and location: intracellular

Target: TBC1D17
Identifier: Q9HA65
Protein name: TBC1 domain family member 17